Possible Homo sapiens genes, matched automatically to the figure's text: TGFBR2, TGFBR1, FRS2, SMAD2, SMAD3
Possible Mus musculus genes, matched automatically to the figure's text: Tgfbr2, Tgfbr1, Frs2, ras, Smad2, Smad3

Caption: A) During EndMT, ECs up-regulate bFGF in response to TGFβ stimulation. bFGF secreted by these transitioning ECs counteracts TGFβ and maintains EC identity through autocrine/paracrine loops. B) TGFβ signals through a TGFβR1 and TGFβR2 receptor complex, which activates SMAD2/3 (and non-SMAD pathways) to induce EndMT. bFGF neutralizes TGFβ signalling by targeting multiple nodes of the TGFβ pathway. bFGF increases “anti-EndMT” microRNAs including let-7 and miR-20a leading to the down-regulation of TGFβ receptors and a receptor-associated protein SARA. Another pathway activated by bFGF is the Ras/MEK/ERK branch, which can oppose TGFβ signalling by suppressing SMAD2 phosphorylation. Additional auxiliary regulatory mechanisms through MEK/ERK may also contribute to bFGF’s antagonistic activities.
Paper: Fine-tuning vascular fate during endothelial-mesenchymal transition. Lin Xiao, et al. J Pathol. ;241(1):25-35. PMC5164846, F2
Pathway figure: Fine-tuning vascular fate during endothelial-mesenchymal transition
